Possible actions of metabolic syndrome on glia-to-neuron communication mediated by hemichannels
Neuron-Glia Crosstalk in the Autonomic Nervous System and Its Possible Role in the Progression of Metabolic Syndrome: A New Hypothesis. Rodrigo Del Rio, et al. Front Physiol. 2015;6:350. PMC4664731, F2

Possible actions of metabolic syndrome on glia-to-neuron communication mediated by hemichannels. Metabolic syndrome (MS) may induce a generalized inflammatory state that could affect the nervous system (1). In this context, autocrine/paracrine release of pro-inflammatory cytokines (e.g., IL-1β and TNF-α) by reactive glial cells could lead to the activation of a p38MAPK/iNOS-dependent pathway and further production of nitric oxide (NO) (2). NO could cause the nitrosilation of Cx43, resulting in opening of Cx43 glial cell hemichannels (3). Alternatively, for an unknown mechanism, NO could increase the activity of Panx1 hemichannels. Along with the systemic inflammatory state, MS impairs mitochondrial function in glial cells, leading to redox potential imbalance and subsequent uncontrolled production of reactive oxygen species (ROS) (4). Modulation of oxidative status of Cx43 and/or Panx1 hemichannels by ROS could increase their activity (5). High levels of triglycerides and fatty acids during the progression of MS could directly enhance the opening of hemichannels in glial cells (6). In addition, paracrine release of gliotransmitters through glial cell hemichannels (e.g., ATP, glutamate, D-serine) (7) could act on neighboring or distant neurons, resulting in the activation of P2X7 and NMDA receptors (8). The latter increase levels of [Ca2+]i, (9) and thereof the activity of neuronal Panx1 channels, resulting in neuronal function impairment and cell death (10).

Possible Homo sapiens genes, matched automatically to the figure's text: MAPK13, MAPK3, MAPK1, MAPK8, MAPK14, MAPK12, PANX1, MAPK9, MAPK11, MAPK10
